Relations of Homo sapiens PGD in Recon X, through Pathway Commons
These relations were computed from reaction records, so a cited paper may support only one of the underlying steps.

PGD catalyses a step that follows the step catalysed by PGLS [PMID 3858849, 3932573, 3994686, 4382012, 8978909, 9920387 and 2 more].
PGD catalyses a step that precedes the step catalysed by CYP51A1 [PMID 4382012, 7419607, 8978909, 13575411, 16756494]; GFUS [PMID 4382012, 7419607, 8978909, 13575411, 16756494]; RPE [PMID 2581946, 3858849, 3932573, 3994686, 4382012, 7396409 and 4 more]; RPIA [PMID 3858849, 3932573, 3994686, 4382012, 8978909, 9920387 and 2 more].
PGD controls consumption of 6-phosphonatooxy-D-gluconate [PMID 3858849, 3932573, 3994686, 4382012, 8978909, 9920387 and 1 more].
PGD controls production of alpha-D-ribofuranose 5-phosphate [PMID 4382012, 8978909, 13575411].